Albendazole
Rattus norvegicus, Comparative Toxicogenomics Database, MeSH D015766

Interactions in context:
- [SOD2 co-treated with CYP3A4] affects the susceptibility to Albendazole (PMID 19501153)
